3,4,5,3',4'-pentachlorobiphenyl
Delphinapterus leucas, Comparative Toxicogenomics Database, MeSH C023035

3,4,5,3',4'-pentachlorobiphenyl binds to protein:
- AHR (PMID 20728228)
